microRNA: hsa-miR-4700-5p
Species: Homo sapiens
Database: miRTarBase
Content: experimentally tested microRNA to target interactions; genes are those of the organism named

Weak evidence from HITS-CLIP, PMID 19536157 (4):
FAM193A, GPR26, INSIG2, TRMT5

Weak evidence from HITS-CLIP, PMID 23313552 (12):
ANGEL1, CYBRD1, DCAF16, GXYLT2, MOB3A, NR2F6, RIMKLB, RNF144B, SLC10A6, TBC1D13, TSPYL1, ZBTB46

Weak evidence from HITS-CLIP, PMID 23706177 (2):
EVC, TET3

Weak evidence from HITS-CLIP, PMID 23824327 (13):
- BMP7 (bone morphogenetic protein 7)
- C8orf17 (chromosome 8 putative open reading frame 17)
- CBS (cystathionine beta-synthase)
- CCNF (cyclin F)
- FAM167B (family with sequence similarity 167 member B)
- HEXA (hexosaminidase subunit alpha)
- LAT2 (linker for activation of T cells family member 2)
- MOB1B (MOB kinase activator 1B)
- NLRC3 (NLR family CARD domain containing 3)
- RASA4 (RAS p21 protein activator 4)
- SYNJ2BP (synaptojanin 2 binding protein)
- TBX2 (T-box transcription factor 2)
- TLX1 (T cell leukemia homeobox 1)

Weak evidence from HITS-CLIP, PMID 27418678 (1):
KLHL3

Weak evidence from HITS-CLIP, PMID 28735896 (2):
- LHFPL4 (LHFPL tetraspan subfamily member 4)
- MAN2B2 (mannosidase alpha class 2B member 2)

Weak evidence from PAR-CLIP, PMID 20371350 (12):
- AGO2 (argonaute RISC catalytic component 2)
- CDCP1 (CUB domain containing protein 1)
- CDT1 (chromatin licensing and DNA replication factor 1)
- EIF4A2 (eukaryotic translation initiation factor 4A2)
- HNRNPAB (heterogeneous nuclear ribonucleoprotein A/B)
- KLK10 (kallikrein related peptidase 10)
- MIDN (midnolin)
- NAT10 (N-acetyltransferase 10)
- PCSK9 (proprotein convertase subtilisin/kexin type 9)
- PPFIA4 (PPFI scaffold protein A4)
- RGS19 (regulator of G protein signaling 19)
- SP1 (Sp1 transcription factor)

Weak evidence from PAR-CLIP, PMID 21572407 (2):
SKI, PHF8

Weak evidence from PAR-CLIP, PMID 22012620 (3):
- AR (androgen receptor)
- TRIM71 (tripartite motif containing 71)
- ADRA2B (adrenoceptor alpha 2B)

Weak evidence from PAR-CLIP, PMID 22100165 (6):
- SFRP1 (secreted frizzled related protein 1)
- KCNN3 (potassium calcium-activated channel subfamily N member 3)
- RGS6 (regulator of G protein signaling 6)
- CHD7 (chromodomain helicase DNA binding protein 7)
- NCEH1 (neutral cholesterol ester hydrolase 1)
- WBP1L (WW domain binding protein 1 like)

Weak evidence from PAR-CLIP, PMID 22291592 (2):
ADAMTS14 DPY19L1

Weak evidence from PAR-CLIP, PMID 23446348 (8):
- CDKN1B (cyclin dependent kinase inhibitor 1B)
- CERS2 (ceramide synthase 2)
- GIGYF1 (GRB10 interacting GYF protein 1)
- KIF18B (kinesin family member 18B)
- NDUFA12 (NADH:ubiquinone oxidoreductase subunit A12)
- PPP1R9B (protein phosphatase 1 regulatory subunit 9B)
- RTL8A (retrotransposon Gag like 8A)
- SPRING1 (SREBF pathway regulator in golgi 1)

Weak evidence from PAR-CLIP, PMID 23592263 (16):
IP6K1, UNC13A, PER3, HDAC5, UBE4A, EFNA1, PEX6, CLSTN1, B3GALNT2, PSMD3, IFNLR1, SLC47A1, PIN1, SAMD4B, UNC5B, VPS35

Weak evidence from PAR-CLIP, PMID 24398324 (2):
- ZNF385A (zinc finger protein 385A)
- USH1G (USH1 protein network component sans)

Weak evidence from PAR-CLIP, PMID 26701625 (14):
MLLT1, ZNF251, NECTIN1, DDA1, RGP1, NCS1, PKMYT1, TOR2A, DAB2IP, GTPBP2, NR1H2, UBL5, FAM53C, PGAM1

Weak evidence from PAR-CLIP, PMID 27292025 (7):
- GDE1 (glycerophosphodiester phosphodiesterase 1)
- RNF126 (ring finger protein 126)
- MDK (midkine)
- GPRC5B (G protein-coupled receptor class C group 5 member B)
- USP2 (ubiquitin specific peptidase 2)
- MYBL2 (MYB proto-oncogene like 2)
- GPRC5C (G protein-coupled receptor class C group 5 member C)
